Reactive oxygen species produced by altered tumor metabolism impacts cancer stem cell maintenance
Reactive oxygen species produced by altered tumor metabolism impacts cancer stem cell maintenance. Kaysaw Tuy, et al. Redox Biol. 2021 Aug;44:101953. PMC8212140, F3

Enhanced glycolysis in CSCs and control of oxidative stress.The transcription factor MYC is an important regulator of CSC phenotypes and promotes the production of key glycolytic enzymes. MYC can also lead to alternative splicing of pyruvate kinase into its M2 isoform (PKM2) to further regulate metabolism. Glucose-6-phosphate (G6P) can shuttle into the Pentose Phosphate Pathway (PPP) for NADPH production to fuel antioxidant pathways, thus promoting a reductive environment for CSCs. Cluster of Differentiation 44 (CD44) is a common CSC marker with a role in enhancing glycolysis and interacts with PKM2. In addition, CD44 variant can regulate the cystine/glutamate antiporter system xc via stabilization of the xCT subunit. Overall, glucose can be shuttled through glycolysis with reduced oxidative phosphorylation in the mitochondria and multiple mechanisms utilized to reduce overall ROS.

Text mining of the figure suggests these Homo sapiens genes: HK2, CD44, MYC
Text mining of the figure suggests these Mus musculus genes: Hk2, Cd44, Myc
